Possible Mus musculus genes, matched automatically to the figure's text: Gsdma3, Lmo1, Gsdma

Caption: Regulatory roles of Gsdma3/GSDMA in autophagy or apoptosis. (a) Gsdma3 acts as a key mediator in the TNF-α-induced apoptosis pathway. TNF-α can upregulate Gsdma3, whereas Gsdma3 causes the catagen-associated apoptosis of hair follicle keratinocytes by directly enhancing the caspase-3 expression. (b) Gsdma3 causes autophagy through a mitochondria-dependent pathway. Mutant Gsdma3 loses its whole C-terminal domain, consequently releasing the intrinsic pro-autophagic activity of the N-terminal domain. Then, the unmasked N-terminal domain of Gsdma3 is associated with Hsp90 to be delivered to mitochondria through mitochondrial importer receptor Tom70, where it interacts with the mitochondrial chaperone Trap1 and induces mitochondrial permeability transition (MPT) pore opening, mitochondrial reactive oxygen species (ROS) production, cytochrome c releasing, resulting finally in cell death. (c) Human GSDMA involves transforming growth factor (TGF)-β-induced apoptosis. TGF-β upregulates GSDMA expression by LIM domain only 1 (LMO1) induction through a sequence to which LMO1 binds, in a GSDMA promoter region. Ultimately, the increased GSDMA induces apoptosis of the pit cells of human gastric epithelium
Paper: ‘Hints' in the killer protein gasdermin D: unveiling the secrets of gasdermins driving cell death. Shiqiao Qiu, et al. Cell Death Differ. 2017 Apr;24(4):588-596. PMC5384029, F2
Pathway figure: Regulatory roles of Gsdma3/GSDMA in autophagy or apoptosis
